MNXR175662: glutaredoxin reductase (glutathione)

Reaction: glutathione disulfide + 2 H(+) + Red-Glutaredoxins = 2 glutathione + Ox-Glutaredoxins
Mass and charge balanced.
Compounds:
- glutathione disulfide (MNXM1371191; chebi:58297), C20H30N6O12S2, charge -2, SMILES [NH3+][C@@H](CCC(=O)N[C@@H](CSSC[C@H](NC(=O)CC[C@H]([NH3+])C(=O)[O-])C(=O)NCC(=O)[O-])C(=O)NCC(=O)[O-])C(=O)[O-]
- H(+) (MNXM1; mnx:PROTON), H, charge 1, SMILES [H+]
- Red-Glutaredoxins (MNXM738116; seedM:cpd28057), C10H14N5O4S2*4, charge -1, SMILES [*]NC(=O)C(C[S-])NC(=O)C([*])NC(=O)C([*])NC(=O)C(C[S-])[NH2+][*]
- glutathione (MNXM490899; chebi:57925), C10H16N3O6S, charge -1, SMILES [NH3+][C@@H](CCC(=O)N[C@@H](CS)C(=O)NCC(=O)[O-])C(=O)[O-]
- Ox-Glutaredoxins (MNXM733040; seedM:cpd27732), C10H14N5O4S2*4, charge 1, SMILES [*]NC(=O)C1CSSCC([NH2+][*])C(=O)NC([*])C(=O)NC([*])C(=O)N1
EC numbers: 1.8.4.2 (protein-disulfide reductase (glutathione))

The same reaction in each source database:
- ModelSEED rxn20612 (glutaredoxin reductase (glutathione); PRODISULFREDUCT-A-RXN.c): 2 GSH + Ox-Glutaredoxins = Oxidized glutathione + Red-Glutaredoxins
